Pan3 (MGI:MGI:1919837)
Organism: Mus musculus
Type: Gene Ontology causal activity model

Annotated activities:
- Pan3 acts causally upstream of or within protein targeting [direct assay: PMID 18625844]
- Pan3 acts causally upstream of or within deadenylation-dependent decapping of nuclear-transcribed mRNA [mutant phenotype: PMID 18625844]
- Pan3 acts causally upstream of or within positive regulation of cytoplasmic mRNA processing body assembly [mutant phenotype: PMID 18625844]
- Pan3 has protein binding; input Noct [physical interaction: PMID 18625844]
- Pan3 has protein binding; input Pabpc1 [physical interaction: PMID 18625844]
- Pan3 has protein binding; input Pan2 [physical interaction: PMID 18625844]
Other statements:
- Pan3 (located in P-body) [direct assay: PMID 18625844]